RHEA:14281: sulfite dehydrogenase (cytochrome)

Enzyme classification: EC 1.8.2.1, sulfite dehydrogenase (cytochrome)
Equation: 2 Fe(III)-[cytochrome c] + sulfite + H2O = 2 Fe(II)-[cytochrome c] + sulfate + 2 H(+)
Left side:
- 2 x Fe(III)-[cytochrome c]: GENERIC:14399; reactive part Fe(3+) (CHEBI:29034)
- sulfite: CHEBI:17359; formula O3S, charge -2; SMILES O=S([O-])[O-]
- H2O [water]: CHEBI:15377; formula H2O, charge 0; SMILES O
Right side:
- 2 x Fe(II)-[cytochrome c]: GENERIC:10350; reactive part Fe(2+) (CHEBI:29033)
- 2 x H(+) [hydron]: CHEBI:15378; formula H, charge 1; SMILES [H+]
- sulfate: CHEBI:16189; formula O4S, charge -2; SMILES O=S(=O)([O-])[O-]
Reaction SMILES (left to right): [Fe+3].[Fe+3].O=S([O-])[O-].[H]O[H]>>[Fe+2].[Fe+2].O=S(=O)([O-])[O-].[H+].[H+]
Status: approved, chemically balanced.
Gene Ontology function: GO:0050310 sulfite dehydrogenase activity
Cross-references: MetaCyc SULFITE-DEHYDROGENASE-RXN; KEGG R00528
Comment: Published in: Charles, A.M. and Suzuki, I. Purification and properties of sulfite:cytochrome c oxidoreductase from Thiobacillus novellus. Biochim. Biophys. Acta 128 (1966) 522–534. Lu, W.-P. and Kelly, D.P. Properties and role of sulphite:cytochrome c oxidoreductase purified from Thiobacillus versutus (A2). J. Gen. Microbiol. 130 (1984) 1683–1692.

Literature: PMID:10788424, PMID:5438321
